Gal-beta1->3GalNAc-beta1->4Gal-beta1->4Glc-beta1->1'Cer (GA1) galactohydrolase
KEGG reaction R05112

Equation:
GA1 + H2O <=> GA2 + D-Galactose

Compounds:
* H2O (C00001, H2O)
* D-Galactose (C00124, C6H12O6)
* GA2 (C06135, C39H69N2O18R)
* GA1 (C06136, C45H79N2O23R)

Substrate-product pairs:
* D-Galactose / GA1 (RC00049)
* GA2 / GA1 (RC00049)

Pathways:
* Sphingolipid metabolism (map00600)
* Metabolic pathways (map01100)

Enzymes:
* beta-galactosidase (EC 3.2.1.23)

Orthologs:
* beta-galactosidase (GLB1, ELNR1, K12309): human GLB1; Arabidopsis BGAL17, BGAL2

Comment:
* Same as: R05994
